# GABRG2
Organism: Homo sapiens
Identifier: P18507
Protein name: Gamma-aminobutyric acid receptor subunit gamma-2

Regulation collected from pathway and interaction resources:
- PRKCA (Protein kinase C alpha type) acts on GABRG2 [HPRD, PhosphoPoint, PhosphoSite, iPTMnet, phosphoELM; PMID 1321150, 92332567]
- PRKCB (Protein kinase C beta type) acts on GABRG2 [HPRD, NetworKIN, PhosphoPoint, phosphoELM; PMID 1321150, 17570479]
- PRKCE (Protein kinase C epsilon type) inhibits GABRG2 [HPRD, SIGNOR, iPTMnet, phosphoELM; PMID 1321150, 17875639]
- CAMK2A (Calcium/calmodulin-dependent protein kinase type II subunit alpha) acts on GABRG2 [phosphoELM; PMID 8027073]
- Signalling regulators without a cited paper, each acts on GABRG2: PRKCD, PRKCG [HPRD, phosphoELM]
- FOXO1 (Forkhead box protein O1) represses transcription of GABRG2 [ExTRI, NTNU.Curated; PMID 16670091]
- IKZF1 (DNA-binding protein Ikaros) represses transcription of GABRG2 [ExTRI, NTNU.Curated; PMID 19414557]
- Phosphorylation at Ser226 by PRKCA [KEA; PMID 1321150, 92332567]
- Phosphorylation at Ser366 by PRKCE [KEA, SIGNOR, phosphoELM; PMID 1321150, 17875639]; PRKCA [HPRD, KEA; PMID 1321150, 92332567]
- Phosphorylation at Thr395 by CAMK2A [KEA; PMID 8027073]
- Phosphorylation at Ser406 by PRKCE [HPRD, phosphoELM]; PRKCA [HPRD, phosphoELM]; PRKCB [HPRD, phosphoELM]; PRKCG [HPRD, phosphoELM]; PRKCD [HPRD, phosphoELM]
- Binding partners, no direction known: GABARAP [BioGRID, HINT, HPRD, Lit-BM-17; PMID 11948245, 12367594, 9892355]; GABRG2 [HINT, HPRD; PMID 11948245, 9892355]

Intercellular roles and location: cell surface, extracellular, intracellular, ion channel, plasma membrane, receptor, transmembrane, transporter